EEF1B2 (eukaryotic translation elongation factor 1 beta 2)
Signalling relations curated in SPIKE. Organism: Homo sapiens.

Member of: eEF1B complex (complex)
Interacts with: ATG5 (Y2H) [PMID 17145710, 17353931]; EIF1B (Y2H) [PMID 17145710]; ACTR6 (Y2H) [PMID 17145710, 17353931]; TIMP1 (IP) [PMID 16169070]; CSH1 (Y2H) [PMID 17145710]; H2AX (IP) [PMID 20000738]; HARS1 (IP) [PMID 16189514]; HLA-B (Y2H) [PMID 17145710, 17353931]; ACTB (Y2H) [PMID 17145710]; EEF1A2 (Y2H) [PMID 17145710, 17353931]; YWHAZ [PMID 15161933]; DHRS2 (Y2H) [PMID 17145710]; IKBKE (Y2H) [PMID 17145710, 17353931]; EPB41 (IP) [PMID 17353931]; EEF1G (IP) [PMID 16169070, 16189514]; EIF4A2 (IP) [PMID 17353931]; ULK2 (IP) [PMID 16169070]; MCC (Y2H) [PMID 17145710]